Curated chemical-gene interactions, Comparative Toxicogenomics Database
Organism: Rattus norvegicus

The compound binds to protein:
- Ahr (PMID 3024361)

The compound results in increased activity of protein:
- Ahr (PMID 28104439)

The compound results in increased expression of protein:
- Cyp1a1 (PMID 28104439)

Interactions in context:
- the compound inhibits the reaction [Benzo(a)pyrene binds to AHR protein] (PMID 29471110)
- the compound inhibits the reaction [Tetrachlorodibenzodioxin binds to AHR protein] (PMID 3024361)

Compound: picene (MeSH C056699)
